Viruses join the circular RNA world
Viruses join the circular RNA world. Ke‐En Tan, et al. FEBS J. 2020 Dec 9 ;288(15):4488-4502. PMC7753765, F3

Mechanism of actions of viral and host circRNAs during viral infection. DNA viruses (EBV [, , , ], KSHV [, , ], HPV [, ], and HBV [, ])—transcribed viral circRNAs contribute to disease pathogenesis by acting as miRNA sponge, oncoprotein producer, and affecting hallmarks of cancer. RNA viruses (HCV [], DENV [], H1N1 IAV [], and MERS‐CoV []) regulate host circRNA expression to promote viral replication. Poly(I:C) treatment upregulates host circRNA to trigger TLR3 and RIG‐I signaling pathway through miRNA sponging.

Candidate Homo sapiens genes, from OCR of the figure and alias matching: MIR3908, TRIM59, MIR2392, TLR3
